WP4969 (SBML model, repository wikipathways/SARS-CoV-2-WikiPathways)
Converted automatically from a diagram. The converter did not recognize some arrows, so a reaction below may stand for an inhibition or another kind of link.

Publication: PMID 32633718

This pathway describes imbalances in RAS and Bradykinin pathways in COVID-19. The expression of several genes in this pathway is affected in by SARS-CoV-2:
* SERPING1 is downregulated, which cancels the suppression of F12 of the intrinsic coagulation cascade, resulting in the production of bradykinin from kallikrein and KNG. * ACE is downregulated, which increases bradykinin levels. * ACE2 is upregulated, ACE is downregulated, which causes an increase in Angiotensin 1-9 and sensitization of bradykinin receptors. * NFkappaB is suppressed by SARS-Cov-2, decreasing its binding to the ACE promoter and subsequent transcription.
The result of a hyperactive bradykinin system is vasodilation to the point of vascular leakage and infiltration of inflammatory cells.
The pathway is based on figure 2A from [https://www.ncbi.nlm.nih.gov/pmc/articles/PMC7410499/ Garvin et al.]
[STIMULATION:b3d21] Invalid interaction type. [LINE:c1e80] Invalid interaction type. [STIMULATION:bd07a] Invalid interaction type. [STIMULATION:a2920] Invalid interaction type. [STIMULATION:c4399] Invalid interaction type. [BioPax:d5e] Biopax publication with rdf:id='d5e' already exists. [HeterodimerAssociationReaction:d69af] Reaction should contain at least 2 reactants. GraphId: d69af [HeterodimerAssociationReaction:b7518] Reaction should contain at least 2 reactants. GraphId: b7518 [HeterodimerAssociationReaction:e5c48] Reaction should contain at least 2 reactants. GraphId: e5c48 [HeterodimerAssociationReaction:b63af] Reaction should contain at least 2 reactants. GraphId: b63af

Compartments: Blood vessel (size 1); Vascular smooth muscle cell (size 1); default (size 1)

Species
- NOS1: symbol species_0; in Blood vessel; initial 0; Ensembl ENSG00000089250
- Arachidonic 
acid: symbol species_1; in Blood vessel; initial 0; CHEBI:15843
- ROCK1: symbol species_2; in Vascular smooth muscle cell; initial 0; Ensembl ENSG00000067900
- L-arginine [Blood vessel]: symbol species_3; initial 0; CHEBI:16467
- Angiotensin I: symbol species_4; in default; initial 0; PubChem 3081372
- Guanosine triphosphate: symbol species_5; in Vascular smooth muscle cell; initial 0; CHEBI:15996
- CPN1: symbol species_6; in default; initial 0; Ensembl ENSG00000120054
- IL1B [default]: symbol species_7; initial 0; hgnc IL1B
- Aldosterone: symbol species_8; in default; initial 0; cas 52-39-1
- Ang 1-9: symbol species_9; in default; initial 0; KEGG C15851
- ACE [default]: symbol species_10; initial 0; GeneID 1636
- Angiotensin II: symbol species_11; in default; initial 0; HMDB HMDB0001035
- Bradykinin: symbol species_12; in default; initial 0; HMDB HMDB0004246
- MAPK1: symbol species_13; in Blood vessel; initial 0; Ensembl ENSG00000100030
- Ca++: symbol species_14; in Blood vessel; initial 0; HMDB HMDB0000464
- f66e8: symbol species_15; in Blood vessel; initial 0
- MLCP: symbol species_16; in Vascular smooth muscle cell; initial 0
- ACE2 [default]: symbol species_17; initial 0; GeneID 59272
- IL1B [default]: symbol species_18; initial 0; hgnc IL1B
- CYP3A4 [Blood vessel]: symbol species_19; initial 0; Ensembl ENSG00000160868
- CYP24A1: symbol species_20; in default; initial 0; Ensembl ENSG00000019186
- SERPINE1: symbol species_21; in default; initial 0; GeneID 5054. SERPINE1 codes for plasminogen activator inhibitor-1 (PAI-1)
- Kallikrein-Kinin
System: symbol species_22; in default; initial 0
- L-arginine [default]: symbol species_23; initial 0; CHEBI:16467
- AGTR2: symbol species_24; in default; initial 0; GeneID 186
- ACE2 [default]: symbol species_25; initial 0; Ensembl ENSG00000130234
- bradykinin, des-arg(9): symbol species_26; in default; initial 0; CHEBI:133068
- AGTR1: symbol species_27; in default; initial 0; GeneID 185
- KNG1: symbol species_28; in default; initial 0; GeneID 3827
- ACE [default]: symbol species_29; initial 0; GeneID 1636
- VDR: symbol species_30; in default; initial 0; Ensembl ENSG00000111424
- F12: symbol species_31; in default; initial 0; Ensembl ENSG00000131187
- RHOA: symbol species_32; in Vascular smooth muscle cell; initial 0; Ensembl ENSG00000067560
- IL1A [default]: symbol species_33; initial 0; hgnc IL1A
- nitric oxide [Vascular smooth muscle cell]: symbol species_34; initial 0; CHEBI:16480
- Prostaglandin E2 [default]: symbol species_35; initial 0; cas 363-24-6
- Prostaglandin I2 [default]: symbol species_36; initial 0; cas 35121-78-9
- NFKB1 [default]: symbol species_37; initial 0; hgnc NFKB1
- BDKRB2: symbol species_38; in Blood vessel; initial 0; GeneID 624
- Complement and
Coagulation Cascades: symbol species_39; in default; initial 0
- c2c3d: symbol species_40; in default; initial 0
- KLKB1: symbol species_41; in default; initial 0; Ensembl ENSG00000164344
- Vitamin D3: symbol species_42; in default; initial 0; CHEBI:28940
- REN: symbol species_43; in default; initial 0; GeneID 5972
- Ang 1-7: symbol species_44; in default; initial 0
- Cyclic guanosine monophosphate: symbol species_45; in Vascular smooth muscle cell; initial 0; CHEBI:16356
- 20-HETE: symbol species_46; in Blood vessel; initial 0; CHEBI:34306
- Prostaglandin E2 [default]: symbol species_47; initial 0; cas 363-24-6
- IL1A [default]: symbol species_48; initial 0; hgnc IL1A
- KLK1: symbol species_49; in default; initial 0; Ensembl ENSG00000167748
- SERPING1: symbol species_50; in default; initial 0; Ensembl ENSG00000149131
- NFKB1 [Blood vessel]: symbol species_51; initial 0; Ensembl ENSG00000109320
- Prostaglandin I2 [default]: symbol species_52; initial 0; cas 35121-78-9
- Inflammatory mediators: symbol species_53; in Blood vessel; initial 0
- f6746: symbol species_54; in default; initial 0
- AGT: symbol species_55; in default; initial 0; GeneID 183
- IL1B [default]: symbol species_56; initial 0; hgnc IL1B
- NOS3: symbol species_57; in Blood vessel; initial 0; Ensembl ENSG00000164867
- Relaxation: symbol species_58; in Vascular smooth muscle cell; initial 0
- Degradation: symbol species_59; in default; initial 0
- PRKG1: symbol species_60; in Vascular smooth muscle cell; initial 0; Ensembl ENSG00000185532
- nitric oxide [Blood vessel]: symbol species_61; initial 0; CHEBI:16480
- CYP3A4 [default]: symbol species_62; initial 0; Ensembl ENSG00000160868
- TNF: symbol species_63; in default; initial 0; Ensembl ENSG00000232810
- IL1A [default]: symbol species_64; initial 0; hgnc IL1A
- BDKRB1: symbol species_65; in Blood vessel; initial 0; GeneID 623
- Guanylate cyclase: symbol species_66; in Vascular smooth muscle cell; initial 0; UniProt A0A140VJE6

Reactions
1. b1f87: ACE2 [default] (species_25) => bradykinin, des-arg(9)
2. b3d21: Cyclic guanosine monophosphate => PRKG1
3. idfbb4ef92 (biochemical reaction): Kallikrein-Kinin
System => KNG1
4. b06b4: ROCK1 => MLCP
5. ef0da (catalysis): Inflammatory mediators => f66e8
6. e5729 (biochemical reaction): AGT => Angiotensin I
   catalyst: REN
7. b1b8e (biochemical reaction): BDKRB1 => Inflammatory mediators
8. a2920: f6746 => BDKRB1
9. b63af: bradykinin, des-arg(9) => BDKRB1
10. id63c55d3 (biochemical reaction): Bradykinin => bradykinin, des-arg(9)
   catalyst: CPN1
11. ida74e8c (biochemical reaction): Angiotensin II => SERPINE1
12. c4399: PRKG1 => MLCP
13. b7518: Bradykinin => BDKRB2
14. id99222b0a (biochemical reaction): AGTR1 => Aldosterone
15. a7811 (biochemical reaction): L-arginine [Blood vessel] => nitric oxide [Blood vessel]
   catalysts: NOS3, NOS1
16. d9883 (catalysis): MLCP => Relaxation
   PMID 1336455
17. idfbc3672: ACE [default] (species_10) => Bradykinin
   PMID 33375371
18. f390a (biochemical reaction): BDKRB2 => NOS1
19. ida91dd59d (biochemical reaction): F12 => Complement and
Coagulation Cascades
   PMID 32562843, PMID 33065209
20. id65de959d (biochemical reaction): Angiotensin II => AGTR1
21. id501f9be8 (biochemical reaction): bradykinin, des-arg(9) <=> L-arginine [default]
22. idbbb881c9 (biochemical reaction): Arachidonic 
acid => CYP3A4 [Blood vessel]
23. bd07a: nitric oxide [Vascular smooth muscle cell] => Guanylate cyclase
24. fae04 (biochemical reaction): Angiotensin I => Angiotensin II
   catalyst: ACE [default] (species_10)
   PMID 33375371
25. idbcf919df (biochemical reaction): CYP24A1 + CYP3A4 [default] => Vitamin D3
26. ide64f6ad9 (biochemical reaction): SERPINE1 => Complement and
Coagulation Cascades
   PMID 33375371
27. id4ceb9356 (biochemical reaction): ACE [default] (species_29) => Degradation
28. b31de (biochemical reaction): Angiotensin I => Ang 1-9
   catalyst: ACE2 [default] (species_17)
29. idfe038846: SERPING1 => F12
30. idb55155be (biochemical reaction): MAPK1 => NFKB1 [Blood vessel]
31. id672631f5 (biochemical reaction): Aldosterone => ACE [default] (species_10)
   PMID 33375371
32. ida315d709 (biochemical reaction): AGTR2 => BDKRB2
33. ide42ad8d5 (biochemical reaction): CYP3A4 [Blood vessel] => 20-HETE
34. d96ba: PRKG1 => RHOA
35. id6c85e882 (biochemical reaction): L-arginine [default] => Ca++
36. idc8e789dd (biochemical reaction): ACE [default] (species_29) => Degradation
37. id54c92813 (biochemical reaction): NFKB1 [Blood vessel] => ACE [default] (species_29)
38. d28a2 (biochemical reaction): BDKRB2 => NOS3
39. id11cf8705 (biochemical reaction): Ang 1-9 => AGTR2
40. e5c48: RHOA => ROCK1
41. id54a8211b (biochemical reaction): KLKB1 => Bradykinin
42. c1e80: nitric oxide [Blood vessel] <=> nitric oxide [Vascular smooth muscle cell]
43. id7951d7ac (biochemical reaction): F12 => KLK1
44. id11c88b0d (biochemical reaction): KLK1 => Kallikrein-Kinin
System
45. id1454daff: c2c3d => REN
46. d69af: Guanosine triphosphate => Cyclic guanosine monophosphate
   catalyst: Guanylate cyclase
   PMID 10320667
47. b1ef8 (biochemical reaction): Ang 1-9 => Ang 1-7
   catalyst: ACE [default] (species_10)
48. ec428 (biochemical reaction): KNG1 => KLKB1
49. id73c52fb1 (biochemical reaction): bradykinin, des-arg(9) => ACE [default] (species_29)